Caption: Some of the underlying molecular mechanisms for colorectal cancer bacteriotherapy. The whole cell bacteria (especially Lactic acid bacteria known as LABs) may lead cancer cells to apoptosis through intrinsic or extrinsic pathways. Bacterial peptides such as arenamides can prevent TNF-induced expression of pro-inflammatory mediators by NF-κB pathway blockage. Bacterial toxins such as C. perfringens enterotoxin (CPE) can directly interact with claudin-3 and claudin-4, which are over-expressed in colorectal cancerous cell membrane. This attachment results in pore formation through the membrane and cell death due to loss of cellular osmotic equilibrium. Another mechanism for bacterial toxins’ anti-cancer effect is cytotoxicity through apoptosis intrinsic pathway. Bacteriocins such as nisin are able to form membrane-pores when they bind to special type of cell surface receptors which cause leakage of cellular content and cell death. Besides pore formation activity, bacteriocins may act as apoptosis initiator through the intrinsic pathway [, , , , , , ]
Paper: Colorectal cancer treatment using bacteria: focus on molecular mechanisms. Sara Ebrahimzadeh, et al. BMC Microbiol. 2021;21:218. PMC8287294, F3
Pathway figure: Colorectal cancer treatment using bacteria: focus on molecular mechanisms
